Ube2d4 (MGI:MGI:3644823)
GO-CAM causal activity model. Organism: Mus musculus.

Annotated activities:
- Ube2d4 acts causally upstream of or within protein ubiquitination [GO_REF:0000008]
- Ube2d4 has ubiquitin conjugating enzyme activity [GO_REF:0000008]